phosphoserine transaminase
EC 2.6.1.52
Class: Transferases > Transferring nitrogenous groups > Transaminases
Systematic name: O-phospho-L-serine:2-oxoglutarate aminotransferase
Also called: PSAT; phosphoserine aminotransferase; 3-phosphoserine aminotransferase; hydroxypyruvic phosphate-glutamic transaminase; L-phosphoserine aminotransferase; phosphohydroxypyruvate transaminase; phosphohydroxypyruvic-glutamic transaminase; 3-O-phospho-L-serine:2-oxoglutarate aminotransferase; SerC; PdxC; 3PHP transaminase

Reaction:
(1) O-phospho-L-serine + 2-oxoglutarate = 3-phosphooxypyruvate + L-glutamate
(2) 4-phosphooxy-L-threonine + 2-oxoglutarate = (3R)-3-hydroxy-2-oxo-4-phosphooxybutanoate + L-glutamate

Reactions in KEGG:
O-Phospho-L-serine + 2-Oxoglutarate <=> 3-Phosphonooxypyruvate + L-Glutamate (R04173)
O-Phospho-4-hydroxy-L-threonine + 2-Oxoglutarate <=> 2-Oxo-3-hydroxy-4-phosphobutanoate + L-Glutamate (R05085)

Substrates:
O-phospho-L-serine; 2-oxoglutarate; 4-phosphooxy-L-threonine

Products:
3-phosphooxypyruvate; L-glutamate; (3R)-3-hydroxy-2-oxo-4-phosphooxybutanoate

Pathways:
Glycine, serine and threonine metabolism (map00260)
Cysteine and methionine metabolism (map00270)
Methane metabolism (map00680)
Vitamin B6 metabolism (map00750)
Metabolic pathways (map01100)
Biosynthesis of secondary metabolites (map01110)
Microbial metabolism in diverse environments (map01120)

Comment:
A pyridoxal 5'-phosphate protein. This enzyme catalyses the second step in the phosphorylated pathway of serine biosynthesis [1,3] and the third step in pyridoxal 5'-phosphate biosynthesis in the bacterium Escherichia coli [3]. Pyridoxal 5'-phosphate is the cofactor for both activities and therefore seems to be involved in its own biosynthesis [4]. Non-phosphorylated forms of serine and threonine are not substrates [4]. The archaeal enzyme has a relaxed specificity and can act on L-cysteate and L-alanine as alternative substrates to O-phospho-L-serine [7].

Orthologs:
phosphoserine transaminase (K28205)
phosphoserine aminotransferase (serC, PSAT1, K00831): human PSAT1; budding yeast SER1; Arabidopsis AT2G17630, PSAT; E. coli serC

History:
EC 2.6.1.52 created 1972, modified 2006

References:
PIZER LI. THE PATHWAY AND CONTROL OF SERINE BIOSYNTHESIS IN ESCHERICHIA COLI. J Biol Chem 238:3934-44 (1963) PMID:14086727
Hirsch H and Greenberg DM. Studies on phosphoserine aminotransferase of sheep brain. J Biol Chem 242:2283-7 (1967) PMID:6022873
Zhao G and Winkler ME. A novel alpha-ketoglutarate reductase activity of the serA-encoded 3-phosphoglycerate dehydrogenase of Escherichia coli K-12 and its possible implications for human 2-hydroxyglutaric aciduria. J Bacteriol 178:232-9 (1996) PMID:8550422
Drewke C et al. 4-O-phosphoryl-L-threonine, a substrate of the pdxC(serC) gene product involved in vitamin B6 biosynthesis. FEBS Lett 390:179-82 (1996) PMID:8706854
Zhao G and Winkler ME. 4-Phospho-hydroxy-L-threonine is an obligatory intermediate in pyridoxal 5'-phosphate coenzyme biosynthesis in Escherichia coli K-12. FEMS Microbiol Lett 135:275-80 (1996) PMID:8595869
Baek JY et al. Characterization of human phosphoserine aminotransferase involved in the phosphorylated pathway of L-serine biosynthesis. Biochem J 373:191-200 (2003) PMID:12633500
Helgadottir S et al. Biosynthesis of phosphoserine in the Methanococcales. J Bacteriol 189:575-82 (2007) PMID:17071763
